Possible Homo sapiens genes, matched automatically to the figure's text: PLAC8, FOXO3, FOSL1, PDGFD, CEACAM1, EREG, IGFBP5, PTGS2, CALCA

Caption: Representative ingenuity pathway analysis (IPA) of relationship between significant genes involved in the response to mechanical stretch and/or BIRB796 treatment in engineered cardiac tissues. IPA biological/gene network analysis indicates the interactions between groups of genes and how expression decreases (in green) or increases (in red). (A) Transcripts after 48 h of cyclic stretch. (B) Transcripts after to 48 h of BIRB796. (C) Transcripts after 48 h of cyclic stretch and BIRB796. These transcripts appear to interact via the Akt complex and AKT1 kinase.
Paper: Gene expression profiles in engineered cardiac tissues respond to mechanical loading and inhibition of tyrosine kinases. Fei Ye, et al. Physiol Rep. 2013 Oct;1(5):e00078. PMC3841024, F4
Pathway figure: Representative ingenuity pathway analysis (IPA) of relationship between significant genes involved in the response to mechanical stretch and/or BIRB796 treatment in engineered cardiac tissues
